A KEGG ortholog group

Functional classification:
KEGG Orthology (KO) > Brite Hierarchies > Viral protein families > Viral proteins
Enzymes > 3. Hydrolases > 3.5  Acting on carbon-nitrogen bonds, other than peptide bonds > 3.5.4  In cyclic amidines > 3.5.4.12  dCMP deaminase
Viral proteins > dsDNA viruses (phages) > Escherichia phage

This ortholog is Straboviridae deoxycytidylate deaminase.
KEGG ortholog K26030
Symbol: CD
EC: 3.5.4.12

Cross-references:
GO: 0004132

References:
Maley GF et al. Cloning, sequence analysis, and expression of the bacteriophage T4 cd gene. J Biol Chem 265:47-51 (1990) PMID:2136740
Moore JT et al. T4-phage deoxycytidylate deaminase is a metalloprotein containing two zinc atoms per subunit. J Biol Chem 268:2288-91 (1993) PMID:8428902
